# ADP:D-glucose 6-phosphotransferase
KEGG reaction R09086

Equation:
beta-D-Glucose + ADP <=> beta-D-Glucose 6-phosphate + AMP

Compounds:
- ADP (C00008, C10H15N5O10P2)
- AMP (C00020, C10H14N5O7P)
- beta-D-Glucose (C00221, C6H12O6)
- beta-D-Glucose 6-phosphate (C01172, C6H13O9P)

Substrate-product pairs:
- ADP / AMP (RC00002)
- beta-D-Glucose / beta-D-Glucose 6-phosphate (RC00017)

Pathways:
- Glycolysis / Gluconeogenesis (map00010)
- Metabolic pathways (map01100)
- Biosynthesis of secondary metabolites (map01110)
- Microbial metabolism in diverse environments (map01120)

Enzymes:
- ADP-specific glucose/glucosamine kinase (EC 2.7.1.147)

Orthologs:
- ADP-dependent phosphofructokinase/glucokinase (pfkC, K00918)
- ADP-dependent glucokinase (ADPGK, K08074): human ADPGK
